Left side:
- 5'-triphosphoadenylyl-(2'->5')-adenylyl-(2'->5')-adenosine [pppA2'p5'A2'p5'A]: CHEBI:67143; formula C30H34N15O25P5, charge -6; SMILES Nc1ncnc2c1ncn2[C@@H]1O[C@H](COP(=O)([O-])O[C@@H]2[C@H](O)[C@@H](COP(=O)([O-])O[C@@H]3[C@H](O)[C@@H](COP(=O)([O-])OP(=O)([O-])OP(=O)([O-])[O-])O[C@H]3n3cnc4c(N)ncnc43)O[C@H]2n2cnc3c(N)ncnc32)[C@@H](O)[C@H]1O
- H2O [water]: CHEBI:15377; formula H2O, charge 0; SMILES O
Right side:
- 5'-triphosphoadenylyl-(2'->5')-adenosine [5'-triphosphoadenylyl-(2'→5')-adenosine(5−)]: CHEBI:140294; formula C20H23N10O19P4, charge -5; SMILES Nc1ncnc2c1ncn2[C@@H]1O[C@H](COP(=O)([O-])O[C@@H]2[C@H](O)[C@@H](COP(=O)([O-])OP(=O)([O-])OP(=O)([O-])[O-])O[C@H]2n2cnc3c(N)ncnc32)[C@@H](O)[C@H]1O
- AMP [adenosine 5'-monophosphate(2−)]: CHEBI:456215; formula C10H12N5O7P, charge -2; SMILES Nc1ncnc2c1ncn2[C@@H]1O[C@H](COP(=O)([O-])[O-])[C@@H](O)[C@H]1O
- H(+) [hydron]: CHEBI:15378; formula H, charge 1; SMILES [H+]
Reaction SMILES (left to right): NC1=NC=NC2=C1/N=C\N2[C@@H]1O[C@H](COP(=O)([O-])O[C@@H]2[C@H](O)[C@@H](COP(=O)([O-])O[C@@H]3[C@H](O)[C@@H](COP(=O)([O-])OP(=O)([O-])OP(=O)([O-])[O-])O[C@H]3N3/C=N\C4=C3N=CN=C4N)O[C@H]2N2/C=N\C3=C2N=CN=C3N)[C@@H](O)[C@H]1O.[H]O[H]>>NC1=NC=NC2=C1/N=C\N2[C@@H]1O[C@H](COP(=O)([O-])O[C@@H]2[C@H](O)[C@@H](COP(=O)([O-])OP(=O)([O-])OP(=O)([O-])[O-])O[C@H]2N2/C=N\C3=C2N=CN=C3N)[C@@H](O)[C@H]1O.NC1=NC=NC2=C1N=CN2[C@@H]1O[C@H](COP(=O)([O-])[O-])[C@@H](O)[C@H]1O.[H+]
Status: approved, chemically balanced.

Literature: PMID:23878220, PMID:25758703, PMID:26757803

These participants make up RHEA:56328: 5'-triphosphoadenylyl-(2'->5')-adenylyl-(2'->5')-adenosine + H2O = 5'-triphosphoadenylyl-(2'->5')-adenosine + AMP + H(+)
Comment: RHEA:56328 part-of RHEA:45964
